N-Acetylneuraminate, N-Acetylmannosamine, and N-Acetylglucosamine Degradation (SMP0002044, PW002030)

Organism: Escherichia coli
Category: Metabolite Pathway / Metabolic

Description
The degradation of N-acetylneuraminate begins with its incorporation into the cytosol through a hydrogen symporter. Once inside the cytosol it is degraded by a N-acetylneuraminate lyase resulting in a release of a pyruvic acid and N-acetymannosamine. The latter compound is phosphorylated by an ATP driven N-Acetylmannosamine kinase resulting in the release of an ADP, a hydrogen ion and a N-Acetyl-D-mannosamine 6-phosphate. This phosphorylated compound is then metabolized by a putative N-acetylmannosamine-6-phosphate 2-epimerase resulting in the release of a N-Acetyl-D-glucosamine 6-phosphate. This compound is then deacetylated through a N-acetylglucosamine-6-phosphate deacetylase resulting in the release of an Acetic acid and a glucosamine 6-phosphate This compound can then be deaminated through a glucosamine-6-phosphate deaminase resulting in the release of an ammonium and a beta-D-fructofuranose 6-phosphate which can then be incorporated into the glycolysis pathway.

Reactions and transport
1. Transport: N-Acetylneuraminic acid [Periplasmic Space] + Hydrogen Ion [Periplasmic Space] => Hydrogen Ion [Cytosol] + N-Acetylneuraminic acid [Cytosol]; transporter: Putative sialic acid transporter (nanT)
2. N-Acetylneuraminic acid => Pyruvic acid + N-Acetylmannosamine; catalysed by N-acetyl-β-neuraminate lyase / N-acetylneuraminate lyase (nanA); EC 4.1.3.3
3. N-Acetylmannosamine + Adenosine triphosphate => Adenosine diphosphate + Hydrogen Ion + N-Acetyl-D-mannosamine 6-phosphate; catalysed by N-acetylmannosamine kinase (nanK); EC 2.7.1.60
4. N-Acetyl-D-mannosamine 6-phosphate <=> N-Acetyl-D-Glucosamine 6-Phosphate; catalysed by Putative N-acetylmannosamine-6-phosphate 2-epimerase (nanE); EC 5.1.3.9
5. N-Acetyl-D-Glucosamine 6-Phosphate + Water => Glucosamine 6-phosphate + Acetic acid; catalysed by N-acetylglucosamine-6-phosphate deacetylase (nagA); EC 3.5.1.25
6. Glucosamine 6-phosphate => D-glucosamine 6-phosphate; spontaneous
7. Water + D-glucosamine 6-phosphate => Ammonium + β-D-fructofuranose 6-phosphate; catalysed by glucosamine-6-phosphate deaminase (nagB)

Linked pathways
Glycolysis and Pyruvate Dehydrogenase (SMP0000807) via β-D-fructofuranose 6-phosphate

Proteins
N-acetylneuraminate lyase (nanA, P0A6L4); N-acetylglucosamine-6-phosphate deacetylase (nagA, P0AF18); Putative N-acetylmannosamine-6-phosphate 2-epimerase (nanE, P0A761); Glucosamine-6-phosphate deaminase (nagB, P0A759); N-acetylmannosamine kinase (nanK, P45425); Putative sialic acid transporter (nanT, C4ZSW2)

Metabolites
Acetic acid; Adenosine diphosphate; Adenosine triphosphate; Ammonium; D-glucosamine 6-phosphate; Glucosamine 6-phosphate; Hydrogen Ion; N-Acetyl-D-Glucosamine 6-Phosphate; N-Acetyl-D-mannosamine 6-phosphate; N-Acetylmannosamine; N-Acetylneuraminic acid; Pyruvic acid; Water; β-D-fructofuranose 6-phosphate

References
PMID 12897000, PMID 9864311, PMID 15007099, PMID 3902799, PMID 15838023, PMID 19376874, PMID 1646603, PMID 8081752, PMID 9047371, PMID 9278503, PMID 16738553, PMID 9143339, PMID 16630633, PMID 2668691, PMID 3284790, PMID 8240271, PMID 2190615